hsa-miR-6744-3p
Mus musculus, miRTarBase

Content: experimentally tested microRNA to target interactions; genes are those of the organism named

Weak evidence from HITS-CLIP聽, PMID 24038734 (1):
- Tnfrsf10b (tumor necrosis factor receptor superfamily, member 10b)
